Organism: Mycolicibacterium paratuberculosis (strain ATCC BAA-968 / K-10) (Mycobacterium paratuberculosis)

Sub-pathway: N-acetyl-alpha-D-glucosamine 1-phosphate from alpha-D-glucosamine 6-phosphate (route II)
Step 2 of 2: Bifunctional protein GlmU, gene glmU (MAP_0984c), UniProt Q741V3, EC 2.7.7.23, 2.3.1.157
  alpha-D-glucosamine 1-phosphate + acetyl-CoA = N-acetyl-alpha-D-glucosamine 1-phosphate + CoA + H(+) [RHEA:13725]
  N-acetyl-alpha-D-glucosamine 1-phosphate + UTP + H(+) = UDP-N-acetyl-alpha-D-glucosamine + diphosphate [RHEA:13509]
  Cofactors: Mg(2+)
  Location: Cytoplasm
  Evidence for the pathway: by sequence model

Sub-pathway: UDP-N-acetyl-alpha-D-glucosamine from N-acetyl-alpha-D-glucosamine 1-phosphate
Step 1 of 1: Bifunctional protein GlmU, gene glmU (MAP_0984c), UniProt Q741V3, EC 2.7.7.23, 2.3.1.157
  alpha-D-glucosamine 1-phosphate + acetyl-CoA = N-acetyl-alpha-D-glucosamine 1-phosphate + CoA + H(+) [RHEA:13725]
  N-acetyl-alpha-D-glucosamine 1-phosphate + UTP + H(+) = UDP-N-acetyl-alpha-D-glucosamine + diphosphate [RHEA:13509]
  Cofactors: Mg(2+)
  Location: Cytoplasm
  Function: Catalyzes the last two sequential reactions in the de novo biosynthetic pathway for UDP-N-acetylglucosamine (UDP-GlcNAc). The C-terminal domain catalyzes the transfer of acetyl group from acetyl coenzyme A to glucosamine-1-phosphate (GlcN-1-P) to produce N-acetylglucosamine-1-phosphate (GlcNAc-1-P), which is converted into UDP-GlcNAc by the transfer of uridine 5-monophosphate (from uridine 5-triphosphate), a reaction catalyzed by the N-terminal domain.
  Evidence for the pathway: by sequence model

Pathway: UDP-N-acetyl-alpha-D-glucosamine biosynthesis (nucleotide-sugar biosynthesis) in Mycolicibacterium paratuberculosis (strain ATCC BAA-968 / K-10) (Mycobacterium paratuberculosis).
